# UBE2T
Type: protein
Organism: Homo sapiens
Identifier: Q9NPD8
Protein name: Ubiquitin-conjugating enzyme E2 T

Curated causal relations that act on it:
- Ub:E1 (UBA1 substrate) (complex: UBA1, Ubiquitin) up-regulates the activity of UBE2T by ubiquitination.
  Evidence (PMID 34199813; Homo sapiens): The ubiquitination process is mediated sequentially by three classes of enzymes consisting of a Ub-activating enzyme E1, a Ub-conjugating enzyme E2, and a Ub ligase E3. Ub is first activated by E1 in an adenosine 5′-triphosphate (ATP)-dependent manner t
- Ub:E1 (UBA6 substrate) (complex: UBA6, Ubiquitin) up-regulates the activity of UBE2T by ubiquitination.
  Evidence (PMID 34199813; Homo sapiens): The ubiquitination process is mediated sequentially by three classes of enzymes consisting of a Ub-activating enzyme E1, a Ub-conjugating enzyme E2, and a Ub ligase E3. Ub is first activated by E1 in an adenosine 5′-triphosphate (ATP)-dependent manner t
- FANCL (E3 ubiquitin-protein ligase FANCL) down-regulates the quantity of UBE2T by ubiquitination.
  Evidence (PMID 16916645; Homo sapiens): Monoubiquitination of UBE2T was enhanced by FANCL introduction, suggesting that FANCL feeds back to UBE2T and can downregulate its activity.Although the FA pathway has been extensively studied, the E2 enzyme cooperating with the FA core complex for monoubiquitination of FANCD2 has not been discovered. This monoubiquitination is stimulated by the presence of the FANCL protein and inactivates UBE2T.